Alphacetylmethadol (INN)
KEGG drug D12660

## Properties
* Formula: C23H31NO2
* Exact mass: 353.2355
* Mol weight: 353.50

## Efficacy
* Analgesic (narcotic), Opioid receptor agonist

## Targets
* OPRM1

## Pathways of the targets
* Neuroactive ligand-receptor interaction (hsa04080)
* Morphine addiction (hsa05032)

## Class
* Neuropsychiatric agent
* DG01564  Opioid receptor agonist
* DG01563  mu-Opioid receptor agonist
* Analgesic
* DG01984  Opioid analgesics

## Classification
* Drug groups > Neuropsychiatric agent > DG01564  Opioid receptor agonist > DG01563  mu-Opioid receptor agonist
* Drug groups > Analgesic > DG01984  Opioid analgesics
* Target-based classification of drugs > G Protein-coupled receptors > Rhodopsin family > Opioid > OPRM1
* Narcotics and psychotropics in Japan [br08308.html] > Narcotics by Control Act Article 2 Table 1 (76 substances)

## Cross-references
* CAS: 17199-58-5
* PubChem: 497621073
